Tropane, piperidine and pyridine alkaloid biosynthesis (pae00960)

Organism: Pseudomonas aeruginosa PAO1
Source: PAMDB

Proteins:
Aromatic-amino-acid aminotransferase (tyrB, PA3139)

Metabolites:
Aldehyde; Ammonia; Cadaverine; Carbon dioxide; Histidinol phosphate; Hydrogen peroxide; Imidazole acetol-phosphate; L-Aspartic acid; L-Glutamate; L-Lysine; Methanol; Oxalacetic acid; Oxygen; Pimeloyl-[acyl-carrier protein]; Water; alpha-Ketoglutarate